# Maple Syrup Urine Disease, Thiamine Responsive
Organism: Homo sapiens
Source: DisGeNet, disease

Members (5):
- BCAT2, BCKDHA, BCKDHB, DBT, PPM1K